MNXR206148: reaction in the MetaNetX namespace

Reaction: CMP + sialyl-Tn antigen = CMP-N-acetyl-beta-neuraminate + N-Acetyl-alpha-D-galactosaminyl-polypeptide
Not balanced or not checked.
Compounds:
- CMP (MNXM1103302; chebi:60377), C9H12N3O8P, charge -2, SMILES NC1=NC(=O)N([C@@H]2O[C@H](COP(=O)([O-])[O-])[C@@H](O)[C@H]2O)C=C1
- sialyl-Tn antigen (MNXM1564096; vmhM:sTn_antigen), C25H41N2O19*, charge 0, SMILES [*]O[C@H]1O[C@H](CO)[C@H](O)[C@H](O[C@@H]2O[C@H](CO)[C@H](O)[C@H](O[C@]3(C(=O)O)C[C@H](O)[C@@H](NC(C)=O)[C@H]([C@H](O)[C@H](O)CO)O3)[C@H]2O)[C@H]1NC(C)=O
- CMP-N-acetyl-beta-neuraminate (MNXM1103953; chebi:57812), C20H29N4O16P, charge -2, SMILES CC(=O)N[C@H]1[C@H]([C@H](O)[C@H](O)CO)O[C@](OP(=O)([O-])OC[C@H]2O[C@@H](N3C=CC(N)=NC3=O)[C@H](O)[C@@H]2O)(C(=O)[O-])C[C@@H]1O
- N-Acetyl-alpha-D-galactosaminyl-polypeptide (MNXM7559; keggC:C04387), C8H14NO6*, charge 0, SMILES [*]O[C@H]1O[C@H](CO)[C@H](O)[C@H](O)[C@H]1NC(C)=O

The same reaction in each source database:
- VMH NS26Tg: CMP-N-acetyl-beta-neuraminate(2-) + Tn antigen => h + CMP + sialyl-Tn antigen
